# FH
Organism: Homo sapiens

Complexes listed under this subunit:
1. FH x4 [PDB; PDB:6ebt, PDB:6v8f, PDB:7lub, PDB:6vbe, PDB:5upp, PDB:3e04]